4-(5-benzo(1,3)dioxol-5-yl-4-pyridin-2-yl-1H-imidazol-2-yl)benzamide (part 102 of 119)
Homo sapiens, Comparative Toxicogenomics Database, MeSH C459179

- [NOG protein co-treated with trichostatin A co-treated with dorsomorphin co-treated with 4-(5-benzo(1,3)dioxol-5-yl-4-pyridin-2-yl-1H-imidazol-2-yl)benzamide] results in decreased expression of ZNF385B mRNA (PMID 27188386)
- [NOG protein co-treated with trichostatin A co-treated with dorsomorphin co-treated with 4-(5-benzo(1,3)dioxol-5-yl-4-pyridin-2-yl-1H-imidazol-2-yl)benzamide] results in decreased expression of ZNF385D mRNA (PMID 27188386)
- [NOG protein co-treated with trichostatin A co-treated with dorsomorphin co-treated with 4-(5-benzo(1,3)dioxol-5-yl-4-pyridin-2-yl-1H-imidazol-2-yl)benzamide] results in decreased expression of ZNF397 mRNA (PMID 27188386)
- [NOG protein co-treated with trichostatin A co-treated with dorsomorphin co-treated with 4-(5-benzo(1,3)dioxol-5-yl-4-pyridin-2-yl-1H-imidazol-2-yl)benzamide] results in decreased expression of ZNF415 mRNA (PMID 27188386)
- [NOG protein co-treated with trichostatin A co-treated with dorsomorphin co-treated with 4-(5-benzo(1,3)dioxol-5-yl-4-pyridin-2-yl-1H-imidazol-2-yl)benzamide] results in decreased expression of ZNF436-AS1 mRNA (PMID 27188386)
- [NOG protein co-treated with trichostatin A co-treated with dorsomorphin co-treated with 4-(5-benzo(1,3)dioxol-5-yl-4-pyridin-2-yl-1H-imidazol-2-yl)benzamide] results in decreased expression of ZNF436 mRNA (PMID 27188386)
- [NOG protein co-treated with trichostatin A co-treated with dorsomorphin co-treated with 4-(5-benzo(1,3)dioxol-5-yl-4-pyridin-2-yl-1H-imidazol-2-yl)benzamide] results in decreased expression of ZNF439 mRNA (PMID 27188386)
- [NOG protein co-treated with trichostatin A co-treated with dorsomorphin co-treated with 4-(5-benzo(1,3)dioxol-5-yl-4-pyridin-2-yl-1H-imidazol-2-yl)benzamide] results in decreased expression of ZNF43 mRNA (PMID 27188386)
- [NOG protein co-treated with trichostatin A co-treated with dorsomorphin co-treated with 4-(5-benzo(1,3)dioxol-5-yl-4-pyridin-2-yl-1H-imidazol-2-yl)benzamide] results in decreased expression of ZNF441 mRNA (PMID 27188386)
- [NOG protein co-treated with trichostatin A co-treated with dorsomorphin co-treated with 4-(5-benzo(1,3)dioxol-5-yl-4-pyridin-2-yl-1H-imidazol-2-yl)benzamide] results in decreased expression of ZNF503 mRNA (PMID 27188386)
- [NOG protein co-treated with trichostatin A co-treated with dorsomorphin co-treated with 4-(5-benzo(1,3)dioxol-5-yl-4-pyridin-2-yl-1H-imidazol-2-yl)benzamide] results in decreased expression of ZNF518B mRNA (PMID 27188386)
- [NOG protein co-treated with trichostatin A co-treated with dorsomorphin co-treated with 4-(5-benzo(1,3)dioxol-5-yl-4-pyridin-2-yl-1H-imidazol-2-yl)benzamide] results in decreased expression of ZNF521 mRNA (PMID 27188386)
- [NOG protein co-treated with trichostatin A co-treated with dorsomorphin co-treated with 4-(5-benzo(1,3)dioxol-5-yl-4-pyridin-2-yl-1H-imidazol-2-yl)benzamide] results in decreased expression of ZNF529 mRNA (PMID 27188386)
- [NOG protein co-treated with trichostatin A co-treated with dorsomorphin co-treated with 4-(5-benzo(1,3)dioxol-5-yl-4-pyridin-2-yl-1H-imidazol-2-yl)benzamide] results in decreased expression of ZNF532 mRNA (PMID 27188386)
- [NOG protein co-treated with trichostatin A co-treated with dorsomorphin co-treated with 4-(5-benzo(1,3)dioxol-5-yl-4-pyridin-2-yl-1H-imidazol-2-yl)benzamide] results in decreased expression of ZNF555 mRNA (PMID 27188386)
- [NOG protein co-treated with trichostatin A co-treated with dorsomorphin co-treated with 4-(5-benzo(1,3)dioxol-5-yl-4-pyridin-2-yl-1H-imidazol-2-yl)benzamide] results in decreased expression of ZNF564 mRNA (PMID 27188386)
- [NOG protein co-treated with trichostatin A co-treated with dorsomorphin co-treated with 4-(5-benzo(1,3)dioxol-5-yl-4-pyridin-2-yl-1H-imidazol-2-yl)benzamide] results in decreased expression of ZNF567 mRNA (PMID 27188386)
- [NOG protein co-treated with trichostatin A co-treated with dorsomorphin co-treated with 4-(5-benzo(1,3)dioxol-5-yl-4-pyridin-2-yl-1H-imidazol-2-yl)benzamide] results in decreased expression of ZNF569 mRNA (PMID 27188386)
- [NOG protein co-treated with trichostatin A co-treated with dorsomorphin co-treated with 4-(5-benzo(1,3)dioxol-5-yl-4-pyridin-2-yl-1H-imidazol-2-yl)benzamide] results in decreased expression of ZNF608 mRNA (PMID 27188386)
- [NOG protein co-treated with trichostatin A co-treated with dorsomorphin co-treated with 4-(5-benzo(1,3)dioxol-5-yl-4-pyridin-2-yl-1H-imidazol-2-yl)benzamide] results in decreased expression of ZNF638 mRNA (PMID 27188386)
- [NOG protein co-treated with trichostatin A co-treated with dorsomorphin co-treated with 4-(5-benzo(1,3)dioxol-5-yl-4-pyridin-2-yl-1H-imidazol-2-yl)benzamide] results in decreased expression of ZNF655 mRNA (PMID 27188386)
- [NOG protein co-treated with trichostatin A co-treated with dorsomorphin co-treated with 4-(5-benzo(1,3)dioxol-5-yl-4-pyridin-2-yl-1H-imidazol-2-yl)benzamide] results in decreased expression of ZNF658 mRNA (PMID 27188386)
- [NOG protein co-treated with trichostatin A co-treated with dorsomorphin co-treated with 4-(5-benzo(1,3)dioxol-5-yl-4-pyridin-2-yl-1H-imidazol-2-yl)benzamide] results in decreased expression of ZNF660 mRNA (PMID 27188386)
- [NOG protein co-treated with trichostatin A co-treated with dorsomorphin co-treated with 4-(5-benzo(1,3)dioxol-5-yl-4-pyridin-2-yl-1H-imidazol-2-yl)benzamide] results in decreased expression of ZNF706 mRNA (PMID 27188386)
- [NOG protein co-treated with trichostatin A co-treated with dorsomorphin co-treated with 4-(5-benzo(1,3)dioxol-5-yl-4-pyridin-2-yl-1H-imidazol-2-yl)benzamide] results in decreased expression of ZNF718 mRNA (PMID 27188386)
- [NOG protein co-treated with trichostatin A co-treated with dorsomorphin co-treated with 4-(5-benzo(1,3)dioxol-5-yl-4-pyridin-2-yl-1H-imidazol-2-yl)benzamide] results in decreased expression of ZNF763 mRNA (PMID 27188386)
- [NOG protein co-treated with trichostatin A co-treated with dorsomorphin co-treated with 4-(5-benzo(1,3)dioxol-5-yl-4-pyridin-2-yl-1H-imidazol-2-yl)benzamide] results in decreased expression of ZNF776 mRNA (PMID 27188386)
- [NOG protein co-treated with trichostatin A co-treated with dorsomorphin co-treated with 4-(5-benzo(1,3)dioxol-5-yl-4-pyridin-2-yl-1H-imidazol-2-yl)benzamide] results in decreased expression of ZNF93 mRNA (PMID 27188386)
- [NOG protein co-treated with trichostatin A co-treated with dorsomorphin co-treated with 4-(5-benzo(1,3)dioxol-5-yl-4-pyridin-2-yl-1H-imidazol-2-yl)benzamide] results in decreased expression of ZRANB2 mRNA (PMID 27188386)
- [NOG protein co-treated with trichostatin A co-treated with dorsomorphin co-treated with 4-(5-benzo(1,3)dioxol-5-yl-4-pyridin-2-yl-1H-imidazol-2-yl)benzamide] results in decreased expression of ZSCAN16 mRNA (PMID 27188386)
- [NOG protein co-treated with trichostatin A co-treated with dorsomorphin co-treated with 4-(5-benzo(1,3)dioxol-5-yl-4-pyridin-2-yl-1H-imidazol-2-yl)benzamide] results in decreased expression of ZSCAN23 mRNA (PMID 27188386)
- [NOG protein co-treated with trichostatin A co-treated with dorsomorphin co-treated with 4-(5-benzo(1,3)dioxol-5-yl-4-pyridin-2-yl-1H-imidazol-2-yl)benzamide] results in increased expression of NOG mRNA (PMID 27188386, 27188386)
- [NOG protein co-treated with trichostatin A co-treated with dorsomorphin co-treated with 4-(5-benzo(1,3)dioxol-5-yl-4-pyridin-2-yl-1H-imidazol-2-yl)benzamide] results in increased expression of NOP16 mRNA (PMID 27188386)
- [NOG protein co-treated with trichostatin A co-treated with dorsomorphin co-treated with 4-(5-benzo(1,3)dioxol-5-yl-4-pyridin-2-yl-1H-imidazol-2-yl)benzamide] results in increased expression of NOTCH2NLA mRNA (PMID 27188386)
- [NOG protein co-treated with trichostatin A co-treated with dorsomorphin co-treated with 4-(5-benzo(1,3)dioxol-5-yl-4-pyridin-2-yl-1H-imidazol-2-yl)benzamide] results in increased expression of NPNT mRNA (PMID 27188386)
- [NOG protein co-treated with trichostatin A co-treated with dorsomorphin co-treated with 4-(5-benzo(1,3)dioxol-5-yl-4-pyridin-2-yl-1H-imidazol-2-yl)benzamide] results in increased expression of NPPB mRNA (PMID 27188386)
- [NOG protein co-treated with trichostatin A co-treated with dorsomorphin co-treated with 4-(5-benzo(1,3)dioxol-5-yl-4-pyridin-2-yl-1H-imidazol-2-yl)benzamide] results in increased expression of NPR3 mRNA (PMID 27188386)
- [NOG protein co-treated with trichostatin A co-treated with dorsomorphin co-treated with 4-(5-benzo(1,3)dioxol-5-yl-4-pyridin-2-yl-1H-imidazol-2-yl)benzamide] results in increased expression of NPTX2 mRNA (PMID 27188386)
- [NOG protein co-treated with trichostatin A co-treated with dorsomorphin co-treated with 4-(5-benzo(1,3)dioxol-5-yl-4-pyridin-2-yl-1H-imidazol-2-yl)benzamide] results in increased expression of NPY mRNA (PMID 27188386)
- [NOG protein co-treated with trichostatin A co-treated with dorsomorphin co-treated with 4-(5-benzo(1,3)dioxol-5-yl-4-pyridin-2-yl-1H-imidazol-2-yl)benzamide] results in increased expression of NQO1 mRNA (PMID 27188386)
- [NOG protein co-treated with trichostatin A co-treated with dorsomorphin co-treated with 4-(5-benzo(1,3)dioxol-5-yl-4-pyridin-2-yl-1H-imidazol-2-yl)benzamide] results in increased expression of NR2F1 mRNA (PMID 27188386)
- [NOG protein co-treated with trichostatin A co-treated with dorsomorphin co-treated with 4-(5-benzo(1,3)dioxol-5-yl-4-pyridin-2-yl-1H-imidazol-2-yl)benzamide] results in increased expression of NRIP1 mRNA (PMID 27188386)
- [NOG protein co-treated with trichostatin A co-treated with dorsomorphin co-treated with 4-(5-benzo(1,3)dioxol-5-yl-4-pyridin-2-yl-1H-imidazol-2-yl)benzamide] results in increased expression of NRP1 mRNA (PMID 27188386)
- [NOG protein co-treated with trichostatin A co-treated with dorsomorphin co-treated with 4-(5-benzo(1,3)dioxol-5-yl-4-pyridin-2-yl-1H-imidazol-2-yl)benzamide] results in increased expression of NRP2 mRNA (PMID 27188386)
- [NOG protein co-treated with trichostatin A co-treated with dorsomorphin co-treated with 4-(5-benzo(1,3)dioxol-5-yl-4-pyridin-2-yl-1H-imidazol-2-yl)benzamide] results in increased expression of NTM mRNA (PMID 27188386)
- [NOG protein co-treated with trichostatin A co-treated with dorsomorphin co-treated with 4-(5-benzo(1,3)dioxol-5-yl-4-pyridin-2-yl-1H-imidazol-2-yl)benzamide] results in increased expression of NUDT4 mRNA (PMID 27188386)
- [NOG protein co-treated with trichostatin A co-treated with dorsomorphin co-treated with 4-(5-benzo(1,3)dioxol-5-yl-4-pyridin-2-yl-1H-imidazol-2-yl)benzamide] results in increased expression of OLFML3 mRNA (PMID 27188386)
- [NOG protein co-treated with trichostatin A co-treated with dorsomorphin co-treated with 4-(5-benzo(1,3)dioxol-5-yl-4-pyridin-2-yl-1H-imidazol-2-yl)benzamide] results in increased expression of OPCML mRNA (PMID 27188386)
- [NOG protein co-treated with trichostatin A co-treated with dorsomorphin co-treated with 4-(5-benzo(1,3)dioxol-5-yl-4-pyridin-2-yl-1H-imidazol-2-yl)benzamide] results in increased expression of OPN3 mRNA (PMID 27188386)
- [NOG protein co-treated with trichostatin A co-treated with dorsomorphin co-treated with 4-(5-benzo(1,3)dioxol-5-yl-4-pyridin-2-yl-1H-imidazol-2-yl)benzamide] results in increased expression of OSBPL10 mRNA (PMID 27188386)
- [NOG protein co-treated with trichostatin A co-treated with dorsomorphin co-treated with 4-(5-benzo(1,3)dioxol-5-yl-4-pyridin-2-yl-1H-imidazol-2-yl)benzamide] results in increased expression of P4HA2 mRNA (PMID 27188386)
- [NOG protein co-treated with trichostatin A co-treated with dorsomorphin co-treated with 4-(5-benzo(1,3)dioxol-5-yl-4-pyridin-2-yl-1H-imidazol-2-yl)benzamide] results in increased expression of PADI2 mRNA (PMID 27188386)
- [NOG protein co-treated with trichostatin A co-treated with dorsomorphin co-treated with 4-(5-benzo(1,3)dioxol-5-yl-4-pyridin-2-yl-1H-imidazol-2-yl)benzamide] results in increased expression of PALM2AKAP2 mRNA (PMID 27188386)
- [NOG protein co-treated with trichostatin A co-treated with dorsomorphin co-treated with 4-(5-benzo(1,3)dioxol-5-yl-4-pyridin-2-yl-1H-imidazol-2-yl)benzamide] results in increased expression of PATJ mRNA (PMID 27188386)
- [NOG protein co-treated with trichostatin A co-treated with dorsomorphin co-treated with 4-(5-benzo(1,3)dioxol-5-yl-4-pyridin-2-yl-1H-imidazol-2-yl)benzamide] results in increased expression of PAX3 mRNA (PMID 27188386)
- [NOG protein co-treated with trichostatin A co-treated with dorsomorphin co-treated with 4-(5-benzo(1,3)dioxol-5-yl-4-pyridin-2-yl-1H-imidazol-2-yl)benzamide] results in increased expression of PAX7 mRNA (PMID 27188386)
- [NOG protein co-treated with trichostatin A co-treated with dorsomorphin co-treated with 4-(5-benzo(1,3)dioxol-5-yl-4-pyridin-2-yl-1H-imidazol-2-yl)benzamide] results in increased expression of PCBP4 mRNA (PMID 27188386)
- [NOG protein co-treated with trichostatin A co-treated with dorsomorphin co-treated with 4-(5-benzo(1,3)dioxol-5-yl-4-pyridin-2-yl-1H-imidazol-2-yl)benzamide] results in increased expression of PCDH10 mRNA (PMID 27188386)
- [NOG protein co-treated with trichostatin A co-treated with dorsomorphin co-treated with 4-(5-benzo(1,3)dioxol-5-yl-4-pyridin-2-yl-1H-imidazol-2-yl)benzamide] results in increased expression of PCDH7 mRNA (PMID 27188386)
- [NOG protein co-treated with trichostatin A co-treated with dorsomorphin co-treated with 4-(5-benzo(1,3)dioxol-5-yl-4-pyridin-2-yl-1H-imidazol-2-yl)benzamide] results in increased expression of PCDH8 mRNA (PMID 27188386)
- [NOG protein co-treated with trichostatin A co-treated with dorsomorphin co-treated with 4-(5-benzo(1,3)dioxol-5-yl-4-pyridin-2-yl-1H-imidazol-2-yl)benzamide] results in increased expression of PCDH9 mRNA (PMID 27188386)
- [NOG protein co-treated with trichostatin A co-treated with dorsomorphin co-treated with 4-(5-benzo(1,3)dioxol-5-yl-4-pyridin-2-yl-1H-imidazol-2-yl)benzamide] results in increased expression of PCOLCE2 mRNA (PMID 27188386)
- [NOG protein co-treated with trichostatin A co-treated with dorsomorphin co-treated with 4-(5-benzo(1,3)dioxol-5-yl-4-pyridin-2-yl-1H-imidazol-2-yl)benzamide] results in increased expression of PDE3A mRNA (PMID 27188386)
- [NOG protein co-treated with trichostatin A co-treated with dorsomorphin co-treated with 4-(5-benzo(1,3)dioxol-5-yl-4-pyridin-2-yl-1H-imidazol-2-yl)benzamide] results in increased expression of PDE4DIP mRNA (PMID 27188386)
- [NOG protein co-treated with trichostatin A co-treated with dorsomorphin co-treated with 4-(5-benzo(1,3)dioxol-5-yl-4-pyridin-2-yl-1H-imidazol-2-yl)benzamide] results in increased expression of PDE4D mRNA (PMID 27188386)
- [NOG protein co-treated with trichostatin A co-treated with dorsomorphin co-treated with 4-(5-benzo(1,3)dioxol-5-yl-4-pyridin-2-yl-1H-imidazol-2-yl)benzamide] results in increased expression of PDGFA mRNA (PMID 27188386)
- [NOG protein co-treated with trichostatin A co-treated with dorsomorphin co-treated with 4-(5-benzo(1,3)dioxol-5-yl-4-pyridin-2-yl-1H-imidazol-2-yl)benzamide] results in increased expression of PDGFC mRNA (PMID 27188386)
- [NOG protein co-treated with trichostatin A co-treated with dorsomorphin co-treated with 4-(5-benzo(1,3)dioxol-5-yl-4-pyridin-2-yl-1H-imidazol-2-yl)benzamide] results in increased expression of PDGFRA mRNA (PMID 27188386)
- [NOG protein co-treated with trichostatin A co-treated with dorsomorphin co-treated with 4-(5-benzo(1,3)dioxol-5-yl-4-pyridin-2-yl-1H-imidazol-2-yl)benzamide] results in increased expression of PDIA5 mRNA (PMID 27188386)
- [NOG protein co-treated with trichostatin A co-treated with dorsomorphin co-treated with 4-(5-benzo(1,3)dioxol-5-yl-4-pyridin-2-yl-1H-imidazol-2-yl)benzamide] results in increased expression of PDK1 mRNA (PMID 27188386)
- [NOG protein co-treated with trichostatin A co-treated with dorsomorphin co-treated with 4-(5-benzo(1,3)dioxol-5-yl-4-pyridin-2-yl-1H-imidazol-2-yl)benzamide] results in increased expression of PDLIM1 mRNA (PMID 27188386)
- [NOG protein co-treated with trichostatin A co-treated with dorsomorphin co-treated with 4-(5-benzo(1,3)dioxol-5-yl-4-pyridin-2-yl-1H-imidazol-2-yl)benzamide] results in increased expression of PDPN mRNA (PMID 27188386)
- [NOG protein co-treated with trichostatin A co-treated with dorsomorphin co-treated with 4-(5-benzo(1,3)dioxol-5-yl-4-pyridin-2-yl-1H-imidazol-2-yl)benzamide] results in increased expression of PDYN mRNA (PMID 27188386)
- [NOG protein co-treated with trichostatin A co-treated with dorsomorphin co-treated with 4-(5-benzo(1,3)dioxol-5-yl-4-pyridin-2-yl-1H-imidazol-2-yl)benzamide] results in increased expression of PDZRN3 mRNA (PMID 27188386)
- [NOG protein co-treated with trichostatin A co-treated with dorsomorphin co-treated with 4-(5-benzo(1,3)dioxol-5-yl-4-pyridin-2-yl-1H-imidazol-2-yl)benzamide] results in increased expression of PELI1 mRNA (PMID 27188386)
- [NOG protein co-treated with trichostatin A co-treated with dorsomorphin co-treated with 4-(5-benzo(1,3)dioxol-5-yl-4-pyridin-2-yl-1H-imidazol-2-yl)benzamide] results in increased expression of PERP mRNA (PMID 27188386)
- [NOG protein co-treated with trichostatin A co-treated with dorsomorphin co-treated with 4-(5-benzo(1,3)dioxol-5-yl-4-pyridin-2-yl-1H-imidazol-2-yl)benzamide] results in increased expression of PFKP mRNA (PMID 27188386)
- [NOG protein co-treated with trichostatin A co-treated with dorsomorphin co-treated with 4-(5-benzo(1,3)dioxol-5-yl-4-pyridin-2-yl-1H-imidazol-2-yl)benzamide] results in increased expression of PFN2 mRNA (PMID 27188386)
- [NOG protein co-treated with trichostatin A co-treated with dorsomorphin co-treated with 4-(5-benzo(1,3)dioxol-5-yl-4-pyridin-2-yl-1H-imidazol-2-yl)benzamide] results in increased expression of PGM1 mRNA (PMID 27188386)
- [NOG protein co-treated with trichostatin A co-treated with dorsomorphin co-treated with 4-(5-benzo(1,3)dioxol-5-yl-4-pyridin-2-yl-1H-imidazol-2-yl)benzamide] results in increased expression of PGM2L1 mRNA (PMID 27188386)
- [NOG protein co-treated with trichostatin A co-treated with dorsomorphin co-treated with 4-(5-benzo(1,3)dioxol-5-yl-4-pyridin-2-yl-1H-imidazol-2-yl)benzamide] results in increased expression of PHF11 mRNA (PMID 27188386)
- [NOG protein co-treated with trichostatin A co-treated with dorsomorphin co-treated with 4-(5-benzo(1,3)dioxol-5-yl-4-pyridin-2-yl-1H-imidazol-2-yl)benzamide] results in increased expression of PHLDA1 mRNA (PMID 27188386)
- [NOG protein co-treated with trichostatin A co-treated with dorsomorphin co-treated with 4-(5-benzo(1,3)dioxol-5-yl-4-pyridin-2-yl-1H-imidazol-2-yl)benzamide] results in increased expression of PHLDA2 mRNA (PMID 27188386)
- [NOG protein co-treated with trichostatin A co-treated with dorsomorphin co-treated with 4-(5-benzo(1,3)dioxol-5-yl-4-pyridin-2-yl-1H-imidazol-2-yl)benzamide] results in increased expression of PIM1 mRNA (PMID 27188386)
- [NOG protein co-treated with trichostatin A co-treated with dorsomorphin co-treated with 4-(5-benzo(1,3)dioxol-5-yl-4-pyridin-2-yl-1H-imidazol-2-yl)benzamide] results in increased expression of PITX2 mRNA (PMID 27188386)
- [NOG protein co-treated with trichostatin A co-treated with dorsomorphin co-treated with 4-(5-benzo(1,3)dioxol-5-yl-4-pyridin-2-yl-1H-imidazol-2-yl)benzamide] results in increased expression of PKDCC mRNA (PMID 27188386)
- [NOG protein co-treated with trichostatin A co-treated with dorsomorphin co-treated with 4-(5-benzo(1,3)dioxol-5-yl-4-pyridin-2-yl-1H-imidazol-2-yl)benzamide] results in increased expression of PKIB mRNA (PMID 27188386)
- [NOG protein co-treated with trichostatin A co-treated with dorsomorphin co-treated with 4-(5-benzo(1,3)dioxol-5-yl-4-pyridin-2-yl-1H-imidazol-2-yl)benzamide] results in increased expression of PKM mRNA (PMID 27188386)
- [NOG protein co-treated with trichostatin A co-treated with dorsomorphin co-treated with 4-(5-benzo(1,3)dioxol-5-yl-4-pyridin-2-yl-1H-imidazol-2-yl)benzamide] results in increased expression of PKP2 mRNA (PMID 27188386)
- [NOG protein co-treated with trichostatin A co-treated with dorsomorphin co-treated with 4-(5-benzo(1,3)dioxol-5-yl-4-pyridin-2-yl-1H-imidazol-2-yl)benzamide] results in increased expression of PLA2G2A mRNA (PMID 27188386)
- [NOG protein co-treated with trichostatin A co-treated with dorsomorphin co-treated with 4-(5-benzo(1,3)dioxol-5-yl-4-pyridin-2-yl-1H-imidazol-2-yl)benzamide] results in increased expression of PLA2G4A mRNA (PMID 27188386)
- [NOG protein co-treated with trichostatin A co-treated with dorsomorphin co-treated with 4-(5-benzo(1,3)dioxol-5-yl-4-pyridin-2-yl-1H-imidazol-2-yl)benzamide] results in increased expression of PLA2G7 mRNA (PMID 27188386)
- [NOG protein co-treated with trichostatin A co-treated with dorsomorphin co-treated with 4-(5-benzo(1,3)dioxol-5-yl-4-pyridin-2-yl-1H-imidazol-2-yl)benzamide] results in increased expression of PLAAT1 mRNA (PMID 27188386)
- [NOG protein co-treated with trichostatin A co-treated with dorsomorphin co-treated with 4-(5-benzo(1,3)dioxol-5-yl-4-pyridin-2-yl-1H-imidazol-2-yl)benzamide] results in increased expression of PLAT mRNA (PMID 27188386)
- [NOG protein co-treated with trichostatin A co-treated with dorsomorphin co-treated with 4-(5-benzo(1,3)dioxol-5-yl-4-pyridin-2-yl-1H-imidazol-2-yl)benzamide] results in increased expression of PLAU mRNA (PMID 27188386)
- [NOG protein co-treated with trichostatin A co-treated with dorsomorphin co-treated with 4-(5-benzo(1,3)dioxol-5-yl-4-pyridin-2-yl-1H-imidazol-2-yl)benzamide] results in increased expression of PLCE1 mRNA (PMID 27188386)
- [NOG protein co-treated with trichostatin A co-treated with dorsomorphin co-treated with 4-(5-benzo(1,3)dioxol-5-yl-4-pyridin-2-yl-1H-imidazol-2-yl)benzamide] results in increased expression of PLCXD3 mRNA (PMID 27188386)
- [NOG protein co-treated with trichostatin A co-treated with dorsomorphin co-treated with 4-(5-benzo(1,3)dioxol-5-yl-4-pyridin-2-yl-1H-imidazol-2-yl)benzamide] results in increased expression of PLEKHA8 mRNA (PMID 27188386)
- [NOG protein co-treated with trichostatin A co-treated with dorsomorphin co-treated with 4-(5-benzo(1,3)dioxol-5-yl-4-pyridin-2-yl-1H-imidazol-2-yl)benzamide] results in increased expression of PLK2 mRNA (PMID 27188386)
- [NOG protein co-treated with trichostatin A co-treated with dorsomorphin co-treated with 4-(5-benzo(1,3)dioxol-5-yl-4-pyridin-2-yl-1H-imidazol-2-yl)benzamide] results in increased expression of PLOD2 mRNA (PMID 27188386)
- [NOG protein co-treated with trichostatin A co-treated with dorsomorphin co-treated with 4-(5-benzo(1,3)dioxol-5-yl-4-pyridin-2-yl-1H-imidazol-2-yl)benzamide] results in increased expression of PLP1 mRNA (PMID 27188386)
- [NOG protein co-treated with trichostatin A co-treated with dorsomorphin co-treated with 4-(5-benzo(1,3)dioxol-5-yl-4-pyridin-2-yl-1H-imidazol-2-yl)benzamide] results in increased expression of PLPP2 mRNA (PMID 27188386)
- [NOG protein co-treated with trichostatin A co-treated with dorsomorphin co-treated with 4-(5-benzo(1,3)dioxol-5-yl-4-pyridin-2-yl-1H-imidazol-2-yl)benzamide] results in increased expression of PLS3 mRNA (PMID 27188386)
- [NOG protein co-treated with trichostatin A co-treated with dorsomorphin co-treated with 4-(5-benzo(1,3)dioxol-5-yl-4-pyridin-2-yl-1H-imidazol-2-yl)benzamide] results in increased expression of PLSCR1 mRNA (PMID 27188386)
- [NOG protein co-treated with trichostatin A co-treated with dorsomorphin co-treated with 4-(5-benzo(1,3)dioxol-5-yl-4-pyridin-2-yl-1H-imidazol-2-yl)benzamide] results in increased expression of PLXNA2 mRNA (PMID 27188386)
- [NOG protein co-treated with trichostatin A co-treated with dorsomorphin co-treated with 4-(5-benzo(1,3)dioxol-5-yl-4-pyridin-2-yl-1H-imidazol-2-yl)benzamide] results in increased expression of POLR3G mRNA (PMID 27188386)
- [NOG protein co-treated with trichostatin A co-treated with dorsomorphin co-treated with 4-(5-benzo(1,3)dioxol-5-yl-4-pyridin-2-yl-1H-imidazol-2-yl)benzamide] results in increased expression of POSTN mRNA (PMID 27188386)
- [NOG protein co-treated with trichostatin A co-treated with dorsomorphin co-treated with 4-(5-benzo(1,3)dioxol-5-yl-4-pyridin-2-yl-1H-imidazol-2-yl)benzamide] results in increased expression of POU5F1B mRNA (PMID 27188386)
- [NOG protein co-treated with trichostatin A co-treated with dorsomorphin co-treated with 4-(5-benzo(1,3)dioxol-5-yl-4-pyridin-2-yl-1H-imidazol-2-yl)benzamide] results in increased expression of POU5F1P3 mRNA (PMID 27188386)
- [NOG protein co-treated with trichostatin A co-treated with dorsomorphin co-treated with 4-(5-benzo(1,3)dioxol-5-yl-4-pyridin-2-yl-1H-imidazol-2-yl)benzamide] results in increased expression of POU5F1P4 mRNA (PMID 27188386)
- [NOG protein co-treated with trichostatin A co-treated with dorsomorphin co-treated with 4-(5-benzo(1,3)dioxol-5-yl-4-pyridin-2-yl-1H-imidazol-2-yl)benzamide] results in increased expression of PPARGC1B mRNA (PMID 27188386)
- [NOG protein co-treated with trichostatin A co-treated with dorsomorphin co-treated with 4-(5-benzo(1,3)dioxol-5-yl-4-pyridin-2-yl-1H-imidazol-2-yl)benzamide] results in increased expression of PPIB mRNA (PMID 27188386)
- [NOG protein co-treated with trichostatin A co-treated with dorsomorphin co-treated with 4-(5-benzo(1,3)dioxol-5-yl-4-pyridin-2-yl-1H-imidazol-2-yl)benzamide] results in increased expression of PPIC mRNA (PMID 27188386)
- [NOG protein co-treated with trichostatin A co-treated with dorsomorphin co-treated with 4-(5-benzo(1,3)dioxol-5-yl-4-pyridin-2-yl-1H-imidazol-2-yl)benzamide] results in increased expression of PPM1H mRNA (PMID 27188386)
- [NOG protein co-treated with trichostatin A co-treated with dorsomorphin co-treated with 4-(5-benzo(1,3)dioxol-5-yl-4-pyridin-2-yl-1H-imidazol-2-yl)benzamide] results in increased expression of PPM1K mRNA (PMID 27188386)
- [NOG protein co-treated with trichostatin A co-treated with dorsomorphin co-treated with 4-(5-benzo(1,3)dioxol-5-yl-4-pyridin-2-yl-1H-imidazol-2-yl)benzamide] results in increased expression of PPP1R3B mRNA (PMID 27188386)
- [NOG protein co-treated with trichostatin A co-treated with dorsomorphin co-treated with 4-(5-benzo(1,3)dioxol-5-yl-4-pyridin-2-yl-1H-imidazol-2-yl)benzamide] results in increased expression of PPP1R3D mRNA (PMID 27188386)
- [NOG protein co-treated with trichostatin A co-treated with dorsomorphin co-treated with 4-(5-benzo(1,3)dioxol-5-yl-4-pyridin-2-yl-1H-imidazol-2-yl)benzamide] results in increased expression of PPP2R1B mRNA (PMID 27188386)
- [NOG protein co-treated with trichostatin A co-treated with dorsomorphin co-treated with 4-(5-benzo(1,3)dioxol-5-yl-4-pyridin-2-yl-1H-imidazol-2-yl)benzamide] results in increased expression of PPP2R2A mRNA (PMID 27188386)
- [NOG protein co-treated with trichostatin A co-treated with dorsomorphin co-treated with 4-(5-benzo(1,3)dioxol-5-yl-4-pyridin-2-yl-1H-imidazol-2-yl)benzamide] results in increased expression of PPP2R5C mRNA (PMID 27188386)
- [NOG protein co-treated with trichostatin A co-treated with dorsomorphin co-treated with 4-(5-benzo(1,3)dioxol-5-yl-4-pyridin-2-yl-1H-imidazol-2-yl)benzamide] results in increased expression of PRAG1 mRNA (PMID 27188386)
- [NOG protein co-treated with trichostatin A co-treated with dorsomorphin co-treated with 4-(5-benzo(1,3)dioxol-5-yl-4-pyridin-2-yl-1H-imidazol-2-yl)benzamide] results in increased expression of PRCP mRNA (PMID 27188386)
- [NOG protein co-treated with trichostatin A co-treated with dorsomorphin co-treated with 4-(5-benzo(1,3)dioxol-5-yl-4-pyridin-2-yl-1H-imidazol-2-yl)benzamide] results in increased expression of PRDM1 mRNA (PMID 27188386)
- [NOG protein co-treated with trichostatin A co-treated with dorsomorphin co-treated with 4-(5-benzo(1,3)dioxol-5-yl-4-pyridin-2-yl-1H-imidazol-2-yl)benzamide] results in increased expression of PRELP mRNA (PMID 27188386)
- [NOG protein co-treated with trichostatin A co-treated with dorsomorphin co-treated with 4-(5-benzo(1,3)dioxol-5-yl-4-pyridin-2-yl-1H-imidazol-2-yl)benzamide] results in increased expression of PREX1 mRNA (PMID 27188386)
- [NOG protein co-treated with trichostatin A co-treated with dorsomorphin co-treated with 4-(5-benzo(1,3)dioxol-5-yl-4-pyridin-2-yl-1H-imidazol-2-yl)benzamide] results in increased expression of PRKAR1A mRNA (PMID 27188386)
- [NOG protein co-treated with trichostatin A co-treated with dorsomorphin co-treated with 4-(5-benzo(1,3)dioxol-5-yl-4-pyridin-2-yl-1H-imidazol-2-yl)benzamide] results in increased expression of PRKCA mRNA (PMID 27188386)
- [NOG protein co-treated with trichostatin A co-treated with dorsomorphin co-treated with 4-(5-benzo(1,3)dioxol-5-yl-4-pyridin-2-yl-1H-imidazol-2-yl)benzamide] results in increased expression of PRKCE mRNA (PMID 27188386)
- [NOG protein co-treated with trichostatin A co-treated with dorsomorphin co-treated with 4-(5-benzo(1,3)dioxol-5-yl-4-pyridin-2-yl-1H-imidazol-2-yl)benzamide] results in increased expression of PRKCH mRNA (PMID 27188386)
- [NOG protein co-treated with trichostatin A co-treated with dorsomorphin co-treated with 4-(5-benzo(1,3)dioxol-5-yl-4-pyridin-2-yl-1H-imidazol-2-yl)benzamide] results in increased expression of PRNP mRNA (PMID 27188386)
- [NOG protein co-treated with trichostatin A co-treated with dorsomorphin co-treated with 4-(5-benzo(1,3)dioxol-5-yl-4-pyridin-2-yl-1H-imidazol-2-yl)benzamide] results in increased expression of PRRC2C mRNA (PMID 27188386)
- [NOG protein co-treated with trichostatin A co-treated with dorsomorphin co-treated with 4-(5-benzo(1,3)dioxol-5-yl-4-pyridin-2-yl-1H-imidazol-2-yl)benzamide] results in increased expression of PRRG1 mRNA (PMID 27188386)
- [NOG protein co-treated with trichostatin A co-treated with dorsomorphin co-treated with 4-(5-benzo(1,3)dioxol-5-yl-4-pyridin-2-yl-1H-imidazol-2-yl)benzamide] results in increased expression of PRSS12 mRNA (PMID 27188386)
- [NOG protein co-treated with trichostatin A co-treated with dorsomorphin co-treated with 4-(5-benzo(1,3)dioxol-5-yl-4-pyridin-2-yl-1H-imidazol-2-yl)benzamide] results in increased expression of PRSS8 mRNA (PMID 27188386)
